Organism: Homo sapiens
EC: 4.2.1.1
Location: Cell membrane; Lipid-anchor; GPI-anchor
General function: Involved in carbonate dehydratase activity
Specific function: Reversible hydration of carbon dioxide. May stimulate the sodium/bicarbonate transporter activity of SLC4A4 that acts in pH homeostasis. It is essential for acid overload removal from the retina and retina epithelium, and acid release in the choriocapillaris in the choroid.
Domains: Carb_anhydrase (PF00194)

Reactions:
Hydrogen carbonate = CO(2)+ Water = CO(2) (experimental data)
reaction R00132 (experimental data)

Associated metabolites:
Hydrogen carbonate; Sodium; Zinc; Carbon dioxide; Water; Topiramate; Hydrochlorothiazide; Methyclothiazide (PMID 10713865, 19119014); Ethoxzolamide (PMID 18336310); Bendroflumethiazide (PMID 17139284, 17016423); Benzthiazide (PMID 17139284, 17016423); Cyclothiazide (PMID 17139284, 17016423); Methazolamide (PMID 18336310); Hydroflumethiazide (PMID 17139284, 17016423, 19119014); Acetazolamide (PMID 20605094, 18336310); Dorzolamide (PMID 8875343); Chlorothiazide (PMID 10713865, 10954127); Zonisamide (PMID 19703035, 18537527, 18782051, 17762320, 17582922); Trichlormethiazide (PMID 17139284, 17016423, 19119014); Dichlorphenamide (PMID 18336310); Brinzolamide (PMID 14971907)

Pathways:
Proximal tubule bicarbonate reclamation (map04964)

Gene Ontology:
Biological process: one-carbon metabolic process; response to drug; bicarbonate transport; small molecule metabolic process; organ development; response to steroid hormone stimulus
Cellular component: perinuclear region of cytoplasm; Golgi apparatus; apical plasma membrane; sarcolemma; endoplasmic reticulum-Golgi intermediate compartment; rough endoplasmic reticulum; sarcoplasmic reticulum; trans-Golgi network; brush border membrane; anchored to external side of plasma membrane; secretory granule membrane; transport vesicle membrane
Component: cell part; plasma membrane; intrinsic to membrane; anchored to membrane; membrane part; membrane
Function: carbonate dehydratase activity; ion binding; lyase activity; zinc ion binding; transition metal ion binding; catalytic activity; binding; metal ion binding; cation binding; carbon-oxygen lyase activity; hydro-lyase activity
Molecular function: metal ion binding; zinc ion binding; carbonate dehydratase activity
Process: metabolic process; one-carbon metabolic process; cellular metabolic process

References:
PMID 15489334, PMID 16807956, PMID 16686544, PMID 17127057, PMID 19186056, PMID 19206230, PMID 18618712, PMID 17314045, PMID 17705204, PMID 15563508, PMID 1311094, PMID 8325641, PMID 2111324, PMID 8809084, PMID 7625839, PMID 8942978

Protein: Carbonic anhydrase 4 (gene CA4, UniProt P22748, HMDBP03137, locus 17q23); also called CA-IV, Carbonate dehydratase IV, Carbonic anhydrase IV